# Quinolin-2-ol
KEGG compound C06338
Also called: 2-Quinolone; 2-Hydroxyquinoline; 2-Quinolinol

Properties
Formula: C9H7NO
Exact mass: 145.0528
Mol weight: 145.16

Reactions
Quinolin-2-ol + Oxygen + NADH + H+ <=> 2,5,6-Trihydroxy-5,6-dihydroquinoline + NAD+ (R05157, EC 1.14.12.16)
Quinolin-2-ol + Oxygen + NADH + H+ <=> Quinolin-2,8-diol + NAD+ + H2O (R05158, EC 1.14.13.61)

Comment
2(1H)-Quinolinone (amide tautomer)

Cross-references
CAS: 70254-42-1
PubChem: 8574
ChEBI: 16365
KNApSAcK: C00044432
PDB-CCD: OCH[PDBj]
NIKKAJI: J4.598E
